MNXR155147: 3-Methyl-Crotonyl-Glycine Transport, Mitochondrial

Reaction: 3-methylcrotonyl glycine [side 1] = 3-methylcrotonyl glycine [side 2]
Mass and charge balanced. Transport between compartments.
Compounds:
- 3-methylcrotonyl glycine (MNXM36641; chebi:68499), C7H11NO3, charge 0, SMILES CC(C)=CC(=O)NCC(=O)O

The same reaction in each source database:
- BiGG CE2026tm (3-Methyl-Crotonyl-Glycine Transport, Mitochondrial): 3-methylcrotonoylglycine [cytosol] = 3-methylcrotonoylglycine [mitochondrion]
- BiGG EX_CE2026_e (Exchange of 3-Methyl-Crotonyl-Glycine): 3-methylcrotonoylglycine [model boundary] = 3-methylcrotonoylglycine [extracellular]
- VMH CE2026tm: 3-methylcrotonoylglycine [mitochondrion] => 3-methylcrotonoylglycine [cytosol]
